Air Pollutants (part 19 of 72)
Homo sapiens, Comparative Toxicogenomics Database, MeSH D000393

- [Air Pollutants results in increased abundance of Particulate Matter analog] which results in decreased expression of ELF3 mRNA (PMID 38156290)
- [Air Pollutants results in increased abundance of Particulate Matter] which results in decreased expression of ELF3 mRNA (PMID 38156290)
- [Air Pollutants results in increased abundance of Particulate Matter] which results in increased expression of ELF3 mRNA (PMID 37586242)
- [Smoke results in increased abundance of Air Pollutants] which results in increased expression of ELF3 mRNA (PMID 38245732)
- [Air Pollutants results in increased abundance of Particulate Matter] which results in decreased expression of ELFN2 mRNA (PMID 38156290)
- [Air Pollutants results in increased abundance of Particulate Matter] which results in increased expression of ELK4 mRNA (PMID 38156290)
- [Smoke results in increased abundance of Air Pollutants] which results in decreased expression of ELK4 mRNA (PMID 38245732)
- [Air Pollutants results in increased abundance of Ozone] which affects the expression of ELL mRNA (PMID 35430440)
- [Air Pollutants results in increased abundance of Particulate Matter] which results in increased expression of ELL mRNA (PMID 37586242)
- [Air Pollutants results in increased abundance of Ozone] which affects the expression of ELMO3 mRNA (PMID 35430440)
- [Air Pollutants results in increased abundance of Particulate Matter] which results in decreased expression of ELMO3 mRNA (PMID 38156290)
- [Air Pollutants results in increased abundance of Particulate Matter] which results in increased expression of ELN mRNA (PMID 37586242)
- [Air Pollutants results in increased abundance of Particulate Matter] which results in decreased expression of ELOB mRNA (PMID 38156290)
- [Air Pollutants results in increased abundance of [Acrolein co-treated with methacrylaldehyde co-treated with alpha-pinene co-treated with Ozone]] which results in increased expression of ELOC mRNA (PMID 32699268)
- [Air Pollutants results in increased abundance of Particulate Matter] which results in decreased expression of ELOC mRNA (PMID 37586242)
- [Air Pollutants results in increased abundance of Ozone] which affects the expression of ELOF1 mRNA (PMID 35430440)
- [Air Pollutants results in increased abundance of [Acrolein co-treated with methacrylaldehyde co-treated with alpha-pinene co-treated with Ozone]] which results in increased expression of ELOVL1 mRNA (PMID 32699268)
- [Smoke results in increased abundance of Air Pollutants] which results in increased expression of ELOVL1 mRNA (PMID 38245732)
- [Air Pollutants results in increased abundance of Particulate Matter] which results in decreased expression of ELOVL4 mRNA (PMID 37586242)
- [Air Pollutants results in increased abundance of Particulate Matter] which results in increased expression of ELOVL4 mRNA (PMID 38156290)
- [[Coal results in increased abundance of Smoke] which results in increased abundance of Air Pollutants] which results in decreased expression of ELOVL4 mRNA (PMID 26468118)
- [Air Pollutants results in increased abundance of Ozone] which affects the expression of ELOVL5 mRNA (PMID 35430440)
- [Air Pollutants results in increased abundance of Particulate Matter] which results in decreased expression of ELOVL6 mRNA (PMID 37586242, 38156290)
- [Air Pollutants results in increased abundance of Particulate Matter] which results in increased expression of ELOVL7 mRNA (PMID 38156290)
- [Air Pollutants results in increased abundance of Ozone] which affects the expression of ELP2 mRNA (PMID 35430440)
- [Air Pollutants results in increased abundance of [Acrolein co-treated with methacrylaldehyde co-treated with alpha-pinene co-treated with Ozone]] which results in increased oxidation of ELP3 mRNA (PMID 32699268)
- [Air Pollutants results in increased abundance of Particulate Matter] which results in decreased expression of ELP3 mRNA (PMID 37586242)
- [Air Pollutants results in increased abundance of [Acrolein co-treated with methacrylaldehyde co-treated with alpha-pinene co-treated with Ozone]] which results in increased expression of ELP4 mRNA (PMID 32699268)
- [Air Pollutants results in increased abundance of Particulate Matter] which results in decreased expression of ELP4 mRNA (PMID 37586242)
- [Air Pollutants results in increased abundance of [Acrolein co-treated with methacrylaldehyde co-treated with alpha-pinene co-treated with Ozone]] which results in increased expression of and results in increased oxidation of ELP5 mRNA (PMID 32699268)
- [Air Pollutants results in increased abundance of Particulate Matter] which results in increased expression of EMC10 mRNA (PMID 37586242)
- [Air Pollutants results in increased abundance of Particulate Matter] which results in decreased expression of EMC2 mRNA (PMID 37586242)
- [Air Pollutants results in increased abundance of Particulate Matter] which results in decreased expression of EMC4 mRNA (PMID 37586242)
- [Air Pollutants results in increased abundance of Particulate Matter] which results in decreased expression of EMC6 mRNA (PMID 37586242)
- [Air Pollutants results in increased abundance of Particulate Matter] which results in decreased expression of EMC8 mRNA (PMID 37586242)
- [Air Pollutants results in increased abundance of Ozone] which affects the expression of EMD mRNA (PMID 35430440)
- [Air Pollutants results in increased abundance of Particulate Matter] which results in decreased expression of EME1 mRNA (PMID 37586242)
- [Air Pollutants results in increased abundance of [Acrolein co-treated with methacrylaldehyde co-treated with alpha-pinene co-treated with Ozone]] which results in decreased expression of EML1 mRNA (PMID 32699268)
- [Air Pollutants results in increased abundance of Particulate Matter] which results in decreased expression of EML1 mRNA (PMID 37586242)
- [Smoke results in increased abundance of Air Pollutants] which results in increased expression of EML1 mRNA (PMID 38245732)
- [Air Pollutants results in increased abundance of Particulate Matter] which results in increased expression of EML2 mRNA (PMID 38156290)
- [Air Pollutants results in increased abundance of Ozone] which affects the expression of EML3 mRNA (PMID 35430440)
- [Air Pollutants results in increased abundance of Particulate Matter] which results in decreased expression of EML3 mRNA (PMID 38156290)
- [Air Pollutants results in increased abundance of Particulate Matter analog] which results in decreased expression of EMP2 mRNA (PMID 38156290)
- [Air Pollutants results in increased abundance of Particulate Matter] which results in decreased expression of EMP2 mRNA (PMID 38156290)
- [Air Pollutants results in increased abundance of Particulate Matter analog] which results in decreased expression of EMP3 mRNA (PMID 38156290)
- [Air Pollutants results in increased abundance of Particulate Matter] which results in decreased expression of EMP3 mRNA (PMID 38156290)
- [Air Pollutants results in increased abundance of Particulate Matter] which results in increased expression of EN1 mRNA (PMID 37586242)
- [Air Pollutants results in increased abundance of [Acrolein co-treated with methacrylaldehyde co-treated with alpha-pinene co-treated with Ozone]] which results in decreased expression of ENC1 mRNA (PMID 32699268)
- [Air Pollutants results in increased abundance of Particulate Matter] which results in decreased expression of ENDOD1 mRNA (PMID 38156290)
- [Air Pollutants results in increased abundance of Particulate Matter analog] which results in decreased expression of ENDOG mRNA (PMID 38156290)
- [Air Pollutants results in increased abundance of Particulate Matter] which results in decreased expression of ENDOG mRNA (PMID 38156290)
- [Smoke results in increased abundance of Air Pollutants] which results in increased expression of ENDOG mRNA (PMID 38245732)
- [Air Pollutants results in increased abundance of Particulate Matter analog] which results in decreased expression of ENG mRNA (PMID 38156290)
- [Air Pollutants results in increased abundance of Particulate Matter] which results in decreased expression of ENG mRNA (PMID 38156290)
- [Air Pollutants results in increased abundance of Particulate Matter] which results in increased expression of ENG mRNA (PMID 37586242)
- [Air Pollutants results in increased abundance of Particulate Matter analog] which results in decreased expression of ENHO mRNA (PMID 38156290)
- [Air Pollutants results in increased abundance of Particulate Matter] which results in decreased expression of ENHO mRNA (PMID 38156290)
- [Smoke results in increased abundance of Air Pollutants] which results in increased expression of ENKUR mRNA (PMID 38245732)
- [Smoke results in increased abundance of Air Pollutants] which results in increased expression of ENO1 mRNA (PMID 38245732)
- [Air Pollutants results in increased abundance of Particulate Matter analog] which results in decreased expression of ENO3 mRNA (PMID 38156290)
- [Air Pollutants results in increased abundance of Ozone] which affects the expression of ENOPH1 mRNA (PMID 35091019)
- [Air Pollutants results in increased abundance of Particulate Matter] which results in decreased expression of ENOPH1 mRNA (PMID 37586242)
- [Air Pollutants results in increased abundance of [Acrolein co-treated with methacrylaldehyde co-treated with alpha-pinene co-treated with Ozone]] which affects the expression of ENOSF1 mRNA (PMID 32699268)
- [Air Pollutants results in increased abundance of Particulate Matter] which results in decreased expression of ENPP4 mRNA (PMID 37586242)
- [Air Pollutants results in increased abundance of Ozone] which affects the expression of ENSA mRNA (PMID 35430440)
- [Air Pollutants results in increased abundance of Particulate Matter] which results in increased expression of ENTREP1 mRNA (PMID 38156290)
- [Air Pollutants results in increased abundance of Particulate Matter] which results in decreased expression of ENY2 mRNA (PMID 37586242)
- [Air Pollutants results in increased abundance of [Acrolein co-treated with methacrylaldehyde co-treated with alpha-pinene co-treated with Ozone]] which results in increased expression of EOGT mRNA (PMID 32699268)
- [Air Pollutants results in increased abundance of Particulate Matter] which results in decreased expression of EOGT mRNA (PMID 37586242)
- [Air Pollutants results in increased abundance of Particulate Matter] which results in increased expression of EOLA1-DT mRNA (PMID 37586242)
- [Air Pollutants results in increased abundance of [Acrolein co-treated with methacrylaldehyde co-treated with alpha-pinene co-treated with Ozone]] which results in increased expression of EP400 mRNA (PMID 32699268)
- [[Coal results in increased abundance of Smoke] which results in increased abundance of Air Pollutants] which results in increased expression of EP400 mRNA (PMID 26468118)
- [Air Pollutants results in increased abundance of [Benzo(a)pyrene co-treated with ceric oxide]] which results in decreased expression of EPAS1 protein (PMID 36982514)
- [Air Pollutants results in increased abundance of Benzo(a)pyrene] which results in decreased expression of EPAS1 protein (PMID 36982514)
- [Air Pollutants results in increased abundance of ceric oxide] which results in decreased expression of EPAS1 protein (PMID 36982514)
- [Air Pollutants results in increased abundance of Particulate Matter] which results in increased expression of EPAS1 mRNA (PMID 37586242)
- [Air Pollutants results in increased abundance of Particulate Matter] which results in increased expression of EPB41 mRNA (PMID 37586242)
- [Air Pollutants results in increased abundance of [Acrolein co-treated with methacrylaldehyde co-treated with alpha-pinene co-treated with Ozone]] which results in increased expression of EPB41L1 mRNA (PMID 32699268)
- [Air Pollutants results in increased abundance of Particulate Matter] which results in decreased expression of EPB41L1 mRNA (PMID 38156290)
- [Air Pollutants results in increased abundance of Particulate Matter] which results in increased expression of EPB41L1 mRNA (PMID 37586242)
- [Air Pollutants results in increased abundance of Particulate Matter analog] which results in decreased expression of EPB41L4A mRNA (PMID 38156290)
- [Air Pollutants results in increased abundance of Particulate Matter] which results in decreased expression of EPB41L4A mRNA (PMID 38156290)
- [Air Pollutants results in increased abundance of Particulate Matter] which results in decreased expression of EPB41L4A-AS1 mRNA (PMID 37586242)
- [Smoke results in increased abundance of Air Pollutants] which results in decreased expression of EPB41L5 mRNA (PMID 38245732)
- [Air Pollutants results in increased abundance of Particulate Matter] which results in decreased expression of EPC2 mRNA (PMID 37586242)
- [Air Pollutants results in increased abundance of Particulate Matter] which results in decreased expression of EPDR1 mRNA (PMID 37586242)
- [Air Pollutants results in increased abundance of Particulate Matter analog] which results in increased expression of EPGN mRNA (PMID 38156290)
- [Air Pollutants results in increased abundance of Particulate Matter] which results in increased expression of EPGN mRNA (PMID 38156290)
- [[Coal results in increased abundance of Smoke] which results in increased abundance of Air Pollutants] which results in decreased expression of EPGN mRNA (PMID 26468118)
- [Air Pollutants results in increased abundance of Particulate Matter] which results in increased expression of EPHA2 mRNA (PMID 38156290)
- [Air Pollutants results in increased abundance of Ozone] which affects the expression of EPHB1 mRNA (PMID 35430440)
- [Air Pollutants results in increased abundance of Nitrogen Dioxide] which results in decreased methylation of EPHB2 gene (PMID 28843141)
- [Air Pollutants results in increased abundance of Particulate Matter] which results in decreased expression of EPHB4 mRNA (PMID 38156290)
- [Air Pollutants results in increased abundance of Particulate Matter analog] which results in decreased expression of EPHB6 mRNA (PMID 38156290)
- [Air Pollutants results in increased abundance of Particulate Matter] which results in decreased expression of EPHB6 mRNA (PMID 38156290)
- [Air Pollutants results in increased abundance of Particulate Matter] which results in increased expression of EPHX1 mRNA (PMID 37586242)
- [Smoke results in increased abundance of Air Pollutants] which results in increased expression of EPHX1 mRNA (PMID 38245732)
- [Air Pollutants results in increased abundance of Ozone] which affects the expression of EPN1 mRNA (PMID 35430440)
- [Air Pollutants results in increased abundance of Particulate Matter analog] which results in decreased expression of EPN3 mRNA (PMID 38156290)
- [Air Pollutants results in increased abundance of Particulate Matter] which results in decreased expression of EPN3 mRNA (PMID 38156290)
- [Air Pollutants results in increased abundance of Particulate Matter] which results in increased expression of EPN3 mRNA (PMID 37586242)
- [Air Pollutants results in increased abundance of Ozone] which affects the expression of EPOR mRNA (PMID 35430440)
- [Air Pollutants results in increased abundance of Particulate Matter] which results in decreased expression of EPOR mRNA (PMID 38156290)
- [Smoke results in increased abundance of Air Pollutants] which results in increased expression of EPPIN mRNA (PMID 38245732)
- [Air Pollutants results in increased abundance of [Acrolein co-treated with methacrylaldehyde co-treated with alpha-pinene co-treated with Ozone]] which results in increased oxidation of EPPK1 mRNA (PMID 32699268)
- [Air Pollutants results in increased abundance of Particulate Matter] which results in increased expression of EPPK1 mRNA (PMID 37586242)
- [Air Pollutants results in increased abundance of Particulate Matter] which results in decreased expression of EPS15 mRNA (PMID 37586242)
- [Air Pollutants results in increased abundance of [Acrolein co-treated with methacrylaldehyde co-treated with alpha-pinene co-treated with Ozone]] which affects the expression of and affects the oxidation of EPS15L1 mRNA (PMID 32699268)
- [Air Pollutants results in increased abundance of [Acrolein co-treated with methacrylaldehyde co-treated with alpha-pinene co-treated with Ozone]] which results in decreased expression of and results in increased oxidation of EPS8 mRNA (PMID 32699268)
- [Air Pollutants results in increased abundance of Particulate Matter] which results in decreased expression of EPS8 mRNA (PMID 37586242)
- [Air Pollutants results in increased abundance of [Acrolein co-treated with methacrylaldehyde co-treated with alpha-pinene co-treated with Ozone]] which results in increased oxidation of EPS8L1 mRNA (PMID 32699268)
- [Air Pollutants results in increased abundance of [Acrolein co-treated with methacrylaldehyde co-treated with alpha-pinene co-treated with Ozone]] which results in increased oxidation of EPS8L2 mRNA (PMID 32699268)
- [Air Pollutants results in increased abundance of Particulate Matter] which results in decreased expression of EPS8L2 mRNA (PMID 38156290)
- [Air Pollutants results in increased abundance of Particulate Matter analog] which results in decreased expression of EPSTI1 mRNA (PMID 38156290)
- [Air Pollutants results in increased abundance of Particulate Matter] which results in decreased expression of EPSTI1 mRNA (PMID 38156290)
- [Air Pollutants results in increased abundance of Particulate Matter] which results in decreased methylation of EQTN gene (PMID 28843141)
- [Air Pollutants results in increased abundance of Particulate Matter] which results in decreased expression of ERAP2 mRNA (PMID 38156290)
- [Smoke results in increased abundance of Air Pollutants] which results in decreased expression of ERAP2 mRNA (PMID 38245732)
- [Air Pollutants results in increased abundance of [Acrolein co-treated with methacrylaldehyde co-treated with alpha-pinene co-treated with Ozone]] which results in increased oxidation of ERBB2 mRNA (PMID 32699268)
- [Air Pollutants results in increased abundance of Ozone] which results in increased expression of ERBB2 mRNA (PMID 22196529)
- [Air Pollutants results in increased abundance of Particulate Matter] which results in decreased methylation of ERBB2 gene (PMID 36442402)
- [Air Pollutants results in increased abundance of Particulate Matter] which results in increased expression of ERBB2 mRNA (PMID 36442402)
- [Air Pollutants results in increased abundance of Particulate Matter] which results in decreased expression of ERBB3 mRNA (PMID 38156290)
- [Air Pollutants results in increased abundance of Particulate Matter] which results in decreased methylation of ERBB3 promoter (PMID 36442402)
- [Air Pollutants results in increased abundance of Particulate Matter] which results in increased expression of ERBB3 mRNA (PMID 36442402, 37586242)
- [Air Pollutants results in increased abundance of Particulate Matter] which results in decreased methylation of ERBB4 gene (PMID 36442402)
- [Air Pollutants results in increased abundance of Particulate Matter] which results in decreased expression of ERBIN mRNA (PMID 37586242)
- [Air Pollutants results in increased abundance of [Acrolein co-treated with methacrylaldehyde co-treated with alpha-pinene co-treated with Ozone]] which results in decreased expression of ERC1 mRNA (PMID 32699268)
- [Air Pollutants results in increased abundance of [Acrolein co-treated with methacrylaldehyde co-treated with alpha-pinene co-treated with Ozone]] which results in increased oxidation of ERCC1 mRNA (PMID 32699268)
- [Smoke results in increased abundance of Air Pollutants] which results in increased expression of ERCC1 mRNA (PMID 38245732)
- [Air Pollutants results in increased abundance of [Acrolein co-treated with methacrylaldehyde co-treated with alpha-pinene co-treated with Ozone]] which results in increased expression of ERCC2 mRNA (PMID 32699268)
- [Air Pollutants results in increased abundance of Particulate Matter] which results in decreased expression of ERCC4 mRNA (PMID 37586242)
- [Air Pollutants results in increased abundance of Particulate Matter] which results in increased methylation of ERCC4 promoter (PMID 29615218)
- [Air Pollutants results in increased abundance of Soot] which results in increased methylation of ERCC4 promoter (PMID 29615218)
- [Air Pollutants results in increased abundance of [Acrolein co-treated with methacrylaldehyde co-treated with alpha-pinene co-treated with Ozone]] which results in increased oxidation of ERCC6 mRNA (PMID 32699268)
- [Air Pollutants results in increased abundance of Particulate Matter] which results in decreased expression of ERCC6L mRNA (PMID 37586242, 38156290)
- [Air Pollutants results in increased abundance of Particulate Matter] which results in decreased expression of ERCC6L2-AS1 mRNA (PMID 38156290)
- [Air Pollutants results in increased abundance of [Acrolein co-treated with methacrylaldehyde co-treated with alpha-pinene co-treated with Ozone]] which results in decreased expression of EREG mRNA (PMID 32699268)
- [Air Pollutants results in increased abundance of Particulate Matter analog] which results in increased expression of EREG mRNA (PMID 38156290)
- [Air Pollutants results in increased abundance of Particulate Matter] which results in increased expression of EREG mRNA (PMID 38156290)
- [Smoke results in increased abundance of Air Pollutants] which results in decreased expression of EREG mRNA (PMID 38245732)
- [Air Pollutants results in increased abundance of Ozone] which affects the expression of ERF mRNA (PMID 35430440)
- [Air Pollutants results in increased abundance of Particulate Matter analog] which results in increased expression of ERFE mRNA (PMID 38156290)
- [Air Pollutants results in increased abundance of Particulate Matter] which results in increased expression of ERFE mRNA (PMID 38156290)
- [Air Pollutants results in increased abundance of Particulate Matter] which results in decreased expression of ERGIC1 mRNA (PMID 38156290)
- [Smoke results in increased abundance of Air Pollutants] which results in increased expression of ERGIC3 mRNA (PMID 38245732)
- [Air Pollutants results in increased abundance of Ozone] which affects the expression of ERH mRNA (PMID 35430440)
- [Air Pollutants results in increased abundance of Particulate Matter] which results in decreased expression of ERH mRNA (PMID 37586242)
- [Air Pollutants results in increased abundance of Particulate Matter] which results in decreased expression of ERI1 mRNA (PMID 37586242)
- [Air Pollutants results in increased abundance of Particulate Matter] which affects the methylation of ERICH1 gene (PMID 35835166)
- [Smoke results in increased abundance of Air Pollutants] which results in increased expression of ERICH2 mRNA (PMID 38245732)
- [Smoke results in increased abundance of Air Pollutants] which results in increased expression of ERICH3 mRNA (PMID 38245732)
- [Air Pollutants results in increased abundance of [Acrolein co-treated with methacrylaldehyde co-treated with alpha-pinene co-treated with Ozone]] which results in increased oxidation of ERLEC1 mRNA (PMID 32699268)
- [Air Pollutants results in increased abundance of Particulate Matter] which results in decreased expression of ERLEC1 mRNA (PMID 37586242)
- [Air Pollutants results in increased abundance of Particulate Matter] which results in decreased expression of ERLIN1 mRNA (PMID 37586242)
- [Air Pollutants results in increased abundance of Particulate Matter] which results in decreased expression of ERLIN2 mRNA (PMID 37586242)
- [Smoke results in increased abundance of Air Pollutants] which results in increased expression of ERLN mRNA (PMID 38245732)
- [Air Pollutants results in increased abundance of Ozone] which affects the expression of ERMN mRNA (PMID 35430440)
- [Air Pollutants results in increased abundance of Particulate Matter analog] which results in increased expression of ERN1 mRNA (PMID 38156290)
- [Air Pollutants results in increased abundance of Particulate Matter] which results in increased expression of ERN1 mRNA (PMID 38156290)
- [Air Pollutants results in increased abundance of Particulate Matter] which results in increased expression of ERO1B mRNA (PMID 38156290)
- [Air Pollutants results in increased abundance of Ozone] which affects the expression of ERP44 mRNA (PMID 35430440)
- [Air Pollutants results in increased abundance of Particulate Matter analog] which results in decreased expression of ERRFI1 mRNA (PMID 38156290)
- [Air Pollutants results in increased abundance of Particulate Matter] which results in decreased expression of ERRFI1 mRNA (PMID 37586242, 38156290)
- [Air Pollutants results in increased abundance of Particulate Matter] which results in decreased expression of ERVK3-1 mRNA (PMID 37586242)
- [Air Pollutants results in increased abundance of Particulate Matter] which results in increased expression of ERVMER34-1 mRNA (PMID 37586242)
- [Air Pollutants results in increased abundance of Particulate Matter] which results in increased expression of ERVW-1 mRNA (PMID 37586242)
- [Air Pollutants results in increased abundance of Ozone] which affects the expression of ESD mRNA (PMID 35430440)
- [Air Pollutants results in increased abundance of Particulate Matter] which results in decreased expression of ESF1 mRNA (PMID 37586242)
- [Air Pollutants results in increased abundance of Particulate Matter] which results in decreased expression of ESM1 mRNA (PMID 37586242)
- [Air Pollutants results in increased abundance of Particulate Matter] which results in decreased expression of ESPL1 mRNA (PMID 37586242, 38156290)
- [Air Pollutants results in increased abundance of Particulate Matter analog] which results in decreased expression of ESPN mRNA (PMID 38156290)
- [Air Pollutants results in increased abundance of Particulate Matter] which results in decreased expression of ESPN mRNA (PMID 38156290)
- [Smoke results in increased abundance of Air Pollutants] which results in increased expression of ESPN mRNA (PMID 38245732)
- [Air Pollutants results in increased abundance of Ozone] which affects the expression of ESR1 mRNA (PMID 35430440)
- [Air Pollutants results in increased abundance of Particulate Matter] which results in decreased expression of ESR1 mRNA (PMID 38156290)
- [Air Pollutants results in increased abundance of Ozone] which affects the expression of ESRRA mRNA (PMID 35430440)
- [Air Pollutants results in increased abundance of Ozone] which affects the expression of ESYT1 mRNA (PMID 35430440)
- [Air Pollutants results in increased abundance of Particulate Matter] which results in decreased expression of ESYT1 mRNA (PMID 37586242)
- [Air Pollutants results in increased abundance of [Acrolein co-treated with methacrylaldehyde co-treated with alpha-pinene co-treated with Ozone]] which results in increased oxidation of ESYT2 mRNA (PMID 32699268)
- [Air Pollutants results in increased abundance of Particulate Matter] which results in decreased expression of ETAA1 mRNA (PMID 37586242)
- [Air Pollutants results in increased abundance of Ozone] which affects the expression of ETF1 mRNA (PMID 35430440)
- [Air Pollutants results in increased abundance of Particulate Matter] which results in decreased expression of ETF1 mRNA (PMID 37586242)
- [Air Pollutants results in increased abundance of [Acrolein co-treated with methacrylaldehyde co-treated with alpha-pinene co-treated with Ozone]] which results in increased expression of ETFA mRNA (PMID 32699268)
- [Air Pollutants results in increased abundance of Ozone] which affects the expression of ETFA mRNA (PMID 35430440)
- [Air Pollutants results in increased abundance of Particulate Matter] which results in decreased expression of ETFA mRNA (PMID 37586242)
- [Air Pollutants results in increased abundance of Particulate Matter] which results in decreased expression of ETFB mRNA (PMID 38156290)
- [Air Pollutants results in increased abundance of Particulate Matter] which results in decreased expression of ETFDH mRNA (PMID 37586242)
- [Air Pollutants results in increased abundance of Particulate Matter] which results in decreased expression of ETFRF1 mRNA (PMID 37586242)
- [Air Pollutants results in increased abundance of Particulate Matter] which results in decreased expression of ETHE1 mRNA (PMID 37586242)
- [Air Pollutants results in increased abundance of Particulate Matter analog] which results in decreased expression of ETNK2 mRNA (PMID 38156290)
- [Air Pollutants results in increased abundance of Particulate Matter] which results in decreased expression of ETNK2 mRNA (PMID 38156290)
- [Air Pollutants results in increased abundance of Particulate Matter] which results in increased expression of ETNK2 mRNA (PMID 37586242)
- [Air Pollutants results in increased abundance of Particulate Matter] which results in decreased expression of ETS1 mRNA (PMID 36442402)
- [Air Pollutants results in increased abundance of Particulate Matter] which results in decreased methylation of ETS1 gene (PMID 36442402)
- [Air Pollutants results in increased abundance of Particulate Matter analog] which results in decreased expression of ETS2 mRNA (PMID 38156290)
- [Air Pollutants results in increased abundance of Particulate Matter] which results in decreased expression of ETS2 mRNA (PMID 38156290)
- [Air Pollutants results in increased abundance of Particulate Matter] which results in decreased methylation of ETS2 gene (PMID 36442402)
- [Air Pollutants results in increased abundance of Particulate Matter] which results in increased expression of ETS2 mRNA (PMID 36442402)
- [Air Pollutants results in increased abundance of [Acrolein co-treated with methacrylaldehyde co-treated with alpha-pinene co-treated with Ozone]] which results in increased expression of ETV1 mRNA (PMID 32699268)
- [Air Pollutants results in increased abundance of Particulate Matter analog] which results in increased expression of ETV1 mRNA (PMID 38156290)
